Pentose phosphate pathway in Colwellia psychrerythraea (strain 34H / ATCC BAA-681) (Vibrio psychroerythus)

Class: Carbohydrate degradation

Sub-pathway: D-ribose 5-phosphate from D-ribulose 5-phosphate (non-oxidative stage)
Step 1 of 1: Ribose-5-phosphate isomerase A, gene rpiA (CPS_1545), UniProt Q485H8, EC 5.3.1.6
  aldehydo-D-ribose 5-phosphate = D-ribulose 5-phosphate [RHEA:14657]
  Function: Catalyzes the reversible conversion of ribose-5-phosphate to ribulose 5-phosphate.
  Evidence for the pathway: by sequence model

Sub-pathway: D-glyceraldehyde 3-phosphate and beta-D-fructose 6-phosphate from D-ribose 5-phosphate and D-xylulose 5-phosphate (non-oxidative stage)
Step 2 of 3: Transaldolase, gene tal (CPS_4104), UniProt Q47WR3, EC 2.2.1.2
  D-sedoheptulose 7-phosphate + D-glyceraldehyde 3-phosphate = D-erythrose 4-phosphate + beta-D-fructose 6-phosphate [RHEA:17053]
  Location: Cytoplasm
  Function: Transaldolase involved in the non-oxidative phase in the pentose phosphate pathway. Catalyzes the reversible conversion of sedoheptulose-7-phosphate and D-glyceraldehyde 3-phosphate into erythrose-4-phosphate and beta-D-fructose 6-phosphate. Transaldolase is important for the balance of metabolites in the pentose-phosphate pathway.
  Evidence for the pathway: by sequence model
